Pathway figure: Photosynthetic CO2-fixation and abiotic stress tolerance in the ‘turbocharging’ plants with the AaPEPC1
Paper: Overexpression of an Agave Phosphoenolpyruvate Carboxylase Improves Plant Growth and Stress Tolerance. Degao Liu, et al. Cells. 2021 Mar;10(3):582. PMC7999111, F9

Caption: Regulation of photosynthetic CO2-fixation and abiotic stress tolerance in the ‘turbocharging’ plants with the AaPEPC1. Overexpression of the AaPEPC1, a highly abundant enzyme catalyzing the primary fixation of CO2 in CAM plants, increases photosynthetic CO2-fixation, and rewires the diel accumulation-depletion pattern of malate and glucose. The re-programed malate-dependent carboxylation leads to the feedback up-regulation of the orthologs of key CAM pathway genes, i.e., nocturnal carboxylation and diurnal decarboxylation modules. The increased malate content up-regulates pyrroline-5-carboxylate synthase (P5CS) and pyrroline-5-carboxylate reductase (P5CR), which results in higher proline accumulation. Proline accumulation enhances the salt and drought tolerance of the transgenic plants expressing AaPEPC1. Additionally, a higher glucose content produced from the photosynthetic source is transported as sucrose or glucose to sink tissues and organs to promote cell proliferation, elongation, and expansion, as well as to maintain energy and metabolic homeostasis, resulting in improved biomass production [,]. The up arrows indicate up-regulation of expression of genes coding these enzymes or content. CA: carbonic anhydrase; OAA: oxaloacetate; MDH: malate dehydrogenase; ALMT: aluminum-activated malate transporter; TDT: tonoplast dicarboxylate transporter; ME: malic enzyme; PEP: phosphoenolpyruvate; and CBB: Calvin–Benson–Bassham.
